cxxc1a (ZFIN:ZDB-GENE-040426-1142)
GO-CAM causal activity model. Organism: Danio rerio.

Annotated activities:
- cxxc1a acts causally upstream of or within hematopoietic progenitor cell differentiation [mutant phenotype: PMID 24240475]